CTP biosynthesis via de novo pathway in Legionella pneumophila (strain Paris)

Class: Pyrimidine metabolism

Sub-pathway: UDP from UMP (UMPK route)
Step 1 of 1: Uridylate kinase, gene pyrH (lpp1677), UniProt Q5X4J9, EC 2.7.4.22
  UMP + ATP = UDP + ADP [RHEA:24400]
  Regulation: Inhibited by UTP.
  Location: Cytoplasm
  Function: Catalyzes the reversible phosphorylation of UMP to UDP.
  Evidence for the pathway: by sequence model

Sub-pathway: CTP from UDP
Step 2 of 2: CTP synthase, gene pyrG (lpp1184), UniProt Q5X5Y6, EC 6.3.4.2
  UTP + L-glutamine + ATP + H2O = CTP + L-glutamate + ADP + phosphate + 2 H(+) [RHEA:26426]
  L-glutamine + H2O = L-glutamate + NH4(+) [RHEA:15889]
  UTP + NH4(+) + ATP = CTP + ADP + phosphate + 2 H(+) [RHEA:16597]
  Regulation: Allosterically activated by GTP, when glutamine is the substrate; GTP has no effect on the reaction when ammonia is the substrate. The allosteric effector GTP functions by stabilizing the protein conformation that binds the tetrahedral intermediate(s) formed during glutamine hydrolysis. Inhibited by the product CTP, via allosteric rather than competitive inhibition.
  Function: Catalyzes the ATP-dependent amination of UTP to CTP with either L-glutamine or ammonia as the source of nitrogen. Regulates intracellular CTP levels through interactions with the four ribonucleotide triphosphates.
  Evidence for the pathway: by sequence model
